Targeting Ferroptosis Pathway to Combat Therapy Resistance and Metastasis of Cancer
Targeting Ferroptosis Pathway to Combat Therapy Resistance and Metastasis of Cancer. Xuan Liu, et al. Front Pharmacol. 2022;13:909821. PMC9280276, F4

Targeting the ferroptosis pathway in immune cells or cancer cells reverses immunotherapy resistance or enhances therapeutic efficacy. (A) The ferroptosis signaling pathway in immune cells regulates antitumor immune function. Gpx4 protects activated Treg cells from lipid peroxidation and ferroptosis. Loss of Gpx4 leads to excessive accumulation of lipid peroxides and ferroptosis of Treg cells after TCR/CD28 co-stimulation. Gpx4-deficient Treg cells upregulate the production of IL-1β and TH17 responses, increasing the number and killing activity of intratumoral CD8+ T cells. Knockdown of Gpx4 in Treg cells inhibited tumor growth and simultaneously enhanced antitumor immunity. (B) TYRO3 expressed by tumor cells leads to resistance to anti-PD-1/PD-L1 therapy by inhibiting tumor ferroptosis. Some molecules produced by apoptotic cells in the tumor microenvironment activate the AKT/NRF2 axis after binding to TYRO3, thereby promoting the transcription of ferroptosis-inducing genes and inhibiting the expression of ferroptosis-inducing genes, leading to anti-PD-1/PD-L1 therapy resistance. Inhibition of TYRO3 promotes tumor ferroptosis and sensitizes resistant tumors to anti-PD-1 therapy. (C,D) CD8+ T cell-derived IFN-γ in the tumor microenvironment promotes lipid peroxidation and ferroptosis in tumor cells. Drugs that promote ferroptosis enhance the antitumor efficacy of immunotherapy. (C) IFN-γ promotes lipid peroxidation and ferroptosis in tumor cells by inhibiting the expression of SLC3A2 and SLC7A11. (D) IFN-γ activates the JAK/STAT1 signaling pathway in tumor cells, which in turn promotes the expression of ACSL4 through interferon regulatory factor 1 (IRF1). Supplementation with low-dose AA promotes ferroptosis in tumor cells and enhances the antitumor activity of checkpoint therapy.

Automatic matches of the figure's words to Homo sapiens gene names (unchecked): GPX4, CD28, SLC3A2, CD81, PROS1, TYRO3, GAS6, MICE, STAT1, IRF1
